Thiamin: biotransformation pathway (enviPath, EAWAG-BBD)

Thiamin and thiamine diphosphate act as a critical cofactor in many pathways such as carbohydrate and amino acid metabolism. Thiamin is essential to all living organisms, and in humans, its deficiency causes greater problems than its excess intake (thiamin toxicity is uncommon). Since humans cannot synthesize thiamin, thiamin synthesis by microorganisms is important. Biodegradation of thiamin is important for its recycling and de novo biosynthesis; therefore, thiamin biodegradation is also called thiamin salvage. Thiamin salvage is essential for the survival of bacteria when thiamin is limited. It also occurs in some archaea and eukaryotes. Jenkins et al. (2007) describe how formylaminopyrimidine and 5-hydroxy-3-sulfanylpentan-2-one are generated from thiamin hydrolysis in the presence of soil. Bacillus halodurans can then deformylate formylaminopyrimidine to aminopyrimidine using an amidohydrolase, and can further hydrolyze aminopyrimidine to toxopyrimidine using thiaminase II.